3,3',5-triiodo-L-thyronine (Homo sapiens): relations recorded in Comparative Toxicogenomics Database

3,3',5-triiodo-L-thyronine is produced from Thyroxine.